2 Glyphosate + Oxygen <=> 2 1-Aminomethylphosphonic acid + 2 Glyoxylate
KEGG reaction R11486

[Equation]
2 Glyphosate + Oxygen <=> 2 1-Aminomethylphosphonic acid + 2 Glyoxylate

[Compounds]
* Oxygen (C00007, O2)
* Glyoxylate (C00048, C2H2O3)
* Glyphosate (C01705, C3H8NO5P)
* 1-Aminomethylphosphonic acid (C11033, CH6NO3P)

[Substrate-product pairs]
* Glyphosate / 1-Aminomethylphosphonic acid (RC00053)

[Enzymes]
* glyphosate oxidoreductase (EC 1.5.3.23)

[Cross-references]
* RHEA: 50747
